Pathway: L-tryptophan biosynthesis
Organism: Chlorobaculum parvum (strain DSM 263 / NCIMB 8327) (Chlorobium vibrioforme subsp. thiosulfatophilum)

Class: Amino-acid biosynthesis

Sub-pathway: L-tryptophan from chorismate
Step 2 of 5: Anthranilate phosphoribosyltransferase, gene trpD (Cpar_0577), UniProt B3QM44, EC 2.4.2.18
  N-(5-phospho-beta-D-ribosyl)anthranilate + diphosphate = 5-phospho-alpha-D-ribose 1-diphosphate + anthranilate [RHEA:11768]
  Cofactors: Mg(2+)
  Function: Catalyzes the transfer of the phosphoribosyl group of 5-phosphorylribose-1-pyrophosphate (PRPP) to anthranilate to yield N-(5'-phosphoribosyl)-anthranilate (PRA).
  Evidence for the pathway: by sequence model
Step 3 of 5: N-(5'-phosphoribosyl)anthranilate isomerase, gene trpF (Cpar_0685), UniProt B3QMF2, EC 5.3.1.24
  N-(5-phospho-beta-D-ribosyl)anthranilate = 1-(2-carboxyphenylamino)-1-deoxy-D-ribulose 5-phosphate [RHEA:21540]
  Evidence for the pathway: by sequence model
Step 4 of 5: Indole-3-glycerol phosphate synthase, gene trpC (Cpar_0518), UniProt B3QLY7, EC 4.1.1.48
  1-(2-carboxyphenylamino)-1-deoxy-D-ribulose 5-phosphate + H(+) = (1S,2R)-1-C-(indol-3-yl)glycerol 3-phosphate + CO2 + H2O [RHEA:23476]
  Evidence for the pathway: by sequence model
Step 5 of 5: Tryptophan synthase alpha chain, gene trpA (Cpar_1362), UniProt B3QPB1, EC 4.2.1.20
  (1S,2R)-1-C-(indol-3-yl)glycerol 3-phosphate + L-serine = D-glyceraldehyde 3-phosphate + L-tryptophan + H2O [RHEA:10532]
  Evidence for the pathway: by sequence model
